Pathogenic Mechanisms of Fusobacterium nucleatum on Oral Epithelial Cells
Pathogenic Mechanisms of Fusobacterium nucleatum on Oral Epithelial Cells. Sabine Groeger, et al. Front Oral Health. 2022;3:831607. PMC9037381, F2

Signaling pathways that are related to F. nucleatum infection. F. nucleatum upregulates MIR4435-2HG, which binds miR-296-5p and weakens the inhibitory effect of miR-296-5p on SNAI1 via AKT2 []. F. nucleatum can also activate the PI3K/AKT—nuclear factor kappa B (NF-κB) signaling pathway which regulates cell proliferation, apoptosis, and the inflammatory response []. The infection with F. nucleatum promotes the capability of proliferation by leading to DNA damage through the Ku70/p53 pathway [].

Possible Homo sapiens genes, matched automatically to the figure's text: MIR4435-2HG, AKT2, SNAI1
